Mitochondrial pathway: Carnitine synthesis and transport
Species: Homo sapiens
Database: MitoCarta3.0 (Rath et al. 2021, PMID:33174596)
Parent terms: is a Metals and cofactors

Members (6):
- CPT1A (carnitine palmitoyltransferase 1A): (outer membrane)
- CPT1B (carnitine palmitoyltransferase 1B): (outer membrane)
- CPT1C (carnitine palmitoyltransferase 1C): (outer membrane)
- CPT2 (carnitine palmitoyltransferase 2): (inner membrane)
- SLC25A20 (solute carrier family 25 member 20): (inner membrane)
- TMLHE (trimethyllysine hydroxylase, epsilon): (matrix)
